Slc25a26 (MGI:MGI:1914832)
Organism: Mus musculus
Type: Gene Ontology causal activity model

Other statements:
- Slc25a26 (located in mitochondrion) [PMID 18614015]